Hepatitis C Virus and Autophagy
Hepatitis C Virus and Autophagy. Linya Wang, et al. Biol Chem. ;396(11):1215-1222. PMC4778564, Figure 3

Both HCV core and NS4B proteins could induce the ER stress and activate the UPR, which has been known to induce autophagy. The HCV p7 protein could bind to Beclin-1, although it is unclear whether this binding plays any role in HCV-induced autophagy. The HCV NS3/4A protease could bind to mitochondria-associated IRGM, which plays an important role in HCV-induced autophagy. HCV NS4B could form a complex with Rab5, hVps34 and Beclin-1, which are important regulatory factors for autophagy. HCV NS5A could upregulate the expression of Beclin-1 via NS5ATP9. HCV NS5B could bind to ATG5, which, as illustrated in , is conjugated to ATG12 and associated with ATG16L and important for the elongation of phagophores and the formation of autophagosomes.

Candidate Homo sapiens genes, from OCR of the figure and alias matching: ATG5, ATG12, IRGM
